Hepatocytotoxicity leads to Liver Cancer
Key event relationship 1517, AOP-Wiki
Upstream event: Hepatocytotoxicity
Downstream event: Liver Cancer

Part of:
- Cyp2E1 Activation Leading to Liver Cancer (AOP 220)

Description:
Cell death by necrosis and necroptosis produces DAMPs that trigger inflammation. Inflammation is widely considered to be an important risk factor that sets the stage for malignant transformation; however, mechanistically, it is unclear how it does so.

Biological plausibility:
Moderate.
Cell death by necrosis and necroptosis produces DAMPs that trigger inflammation. Inflammation is widely considered to be an important risk factor that sets the stage for malignant transformation; however, mechanistically, it is unclear how it does so.

Empirical evidence:
Moderate.
Empirical evidence broadly supports the notion that cytotoxicity occurs at doses lower than those that cause liver cancer, and at early time points. A few examples are shown below.
F344 rats exposed for 13 weeks to furan (0-60 mkd, gavage) showed a dose dependent increase in degeneration and necrosis of hepatocytes beginning at 8 mkd and 15 mkd, in males and females, respectively. A second group of rats (exposed to 0-8 mkd furan) was studied at nine months, fifteen months, and two years. After nine months, degeneration and necrosis were observed in the hepatocytes of all animals in the 4 and 8 mkd groups. After fifteen months, these endpoints were significantly increased in all animals (male and female) of each dose group. After two years, rats developed hepatocellular adenomas and carcinomas beginning at 4 mkd in male and female rats (NTP 1993). Thus, cytotoxicity precedes cancer and occurs at similar doses and the empirical evidence is concordant with a relationship between cytotoxicity and cancer.
In a study conducted by the NTP (1993), B6C3F1 mice (male and female) were exposed for 13 weeks to the hepatocarcinogen furan (0, 4, 8, 15, 30,60 mkd, gavage; n=10 per group) (nine male and four female mice exposed to 60 mkd died before the end of the study). Toxic lesions were seen in the liver at all doses and severity increased with dose, bile duct hyperplasia and cholangiofibrosis were observed at 30 and 60 mkd (NTP 1993). A two year study was conducted using a lower dose range (0, 4, 8, 15 mkd). Kaplan Meier survival curves showed a dose-dependent decrease in survivorship with increasing dose of furan. There was a dose dependent increase in hepatocellular adenoma and carcinoma in male and female mice (NTP 1993).
Empirical evidence supporting an underlying mechanism relating to inflammation as a mitigating factor in this relationship is less clear. Inflammation in response to furan exposure occurs in mice at around the same dose as cytotoxicity and increases in a dose and time dependent manner (Fransson-Steen, et al. 1997, Moser, et al. 2009, NTP 1993). Inflammation is accompanied by an increase of circulating inflammatory markers (Wang, et al. 2014), and changes in inflammation-associated gene expression (Jackson, et al. 2014). In Moser et al. (2009) mild inflammation arose at very low doses (0.5 mkd), was moderate at 1 mkd, and was marked at 4mkd; whereas hepatocellular adenomas and carcinomas were not observed until 4 and 8 mkd, respectively.
Most recently, the relationship between chemically induced hepatocellular carcinoma and inflammation was outlined in an award-winning article that was published in the journal Carcinogenesis: The 2016 Carcinogenesis Award Winners “Liver carcinogenesis: from naughty chemicals to soothing fat and the surprising role of NRF2” (Karin and Dhar 2016). Studies in which diethylnitrosamine (DEN, a liver carcinogen) was given to male mice demonstrated that induction of hepatocellular carcinoma is dependent upon induction of inflammation. A liver myeloid cell-specific ablation of IKK-beta was sufficient to inhibit DEN-dependent carcinogenesis, whereas its deletion in hepatocytes enhanced carcinogenesis (Maeda, et al. 2005). The latter was due to an increase in cell death, which caused a subsequent increase of the cytokine and tumour protomtor interleukin 6 (IL-6) (Maeda, et al. 2009). IL-6 is known to be inhibited by estrogen, which could account for the higher prevalence of hepatocellular carcinoma in males (Naugler, et al. 2007). IL-6 has been described as a “wolf in sheep’s clothing” and is thought to be an important link between inflammation and cancer (Naugler and Karin 2008). IL1-alpha released from dying hepatocytes is another important promoter of hepatocellular carcinoma (Sakurai, et al. 2008).

Uncertainties and inconsistencies:
This relationship appears to be valid for toxicants that produce moderate levels of cytotoxicity. Acetaminophen is a Cyp2E1 substrate that produces extremely high levels of hepatotoxicity. Acetaminophen does not cause liver cancer because death by liver failure occurs before cancer can develop.

Quantitative understanding:
Unable to determine.

References:
Brenner, C., Galluzzi, L., Kepp, O., Kroemer, G., 2013. Decoding cell death signals in liver inflammation. J. Hepatol. 59, 583-594.
Elsharkawy, A.M., Mann, D.A., 2007. Nuclear factor-kappaB and the hepatic inflammation-fibrosis-cancer axis. Hepatology 46, 590-597.
Finkin, S., Pikarsky, E., 2011. NF-kappaB in liver cancer: the plot thickens. Curr. Top. Microbiol. Immunol. 349, 185-196.
Fransson-Steen, R., Goldsworthy, T.L., Kedderis, G.L., Maronpot, R.R., 1997. Furan-induced liver cell proliferation and apoptosis in female B6C3F1 mice. Toxicology 118, 195-204.
Jackson, A.F., Williams, A., Recio, L., Waters, M.D., Lambert, I.B., Yauk, C.L., 2014. Case study on the utility of hepatic global gene expression profiling in the risk assessment of the carcinogen furan. Toxicol. Appl. Pharmacol. 274, 63-77.
Kaczmarek, A., Vandenabeele, P., Krysko, D.V., 2013. Necroptosis: the release of damage-associated molecular patterns and its physiological relevance. Immunity 38, 209-223.
Karin, M., 2009. NF-kappaB as a critical link between inflammation and cancer. Cold Spring Harb Perspect. Biol. 1.
Karin, M., 2006. Nuclear factor-kappaB in cancer development and progression. Nature 441, 431-436.
Karin, M., Dhar, D., 2016. Liver carcinogenesis: from naughty chemicals to soothing fat and the surprising role of NRF2. Carcinogenesis 37, 541-546.
Luedde, T., Kaplowitz, N., Schwabe, R.F., 2014. Cell death and cell death responses in liver disease: mechanisms and clinical relevance. Gastroenterology 147, 765-783.e4.
Luedde, T., Schwabe, R.F., 2011. NF-κB in the liver-linking injury, fibrosis and hepatocellular carcinoma. Nature Reviews Gastroenterology and Hepatology 8, 108-118.
Maeda, S., Hikiba, Y., Sakamoto, K., Nakagawa, H., Hirata, Y., Hayakawa, Y., Yanai, A., Ogura, K., Karin, M., Omata, M., 2009. Ikappa B kinasebeta/nuclear factor-kappaB activation controls the development of liver metastasis by way of interleukin-6 expression. Hepatology 50, 1851-1860.
Maeda, S., Kamata, H., Luo, J.L., Leffert, H., Karin, M., 2005. IKKbeta couples hepatocyte death to cytokine-driven compensatory proliferation that promotes chemical hepatocarcinogenesis. Cell 121, 977-990.
Moser, G.J., Foley, J., Burnett, M., Goldsworthy, T.L., Maronpot, R., 2009. Furan-induced dose–response relationships for liver cytotoxicity, cell proliferation, and tumorigenicity (furan-induced liver tumorigenicity). Experimental and Toxicologic Pathology 61, 101-111.
Naugler, W.E., Karin, M., 2008. The wolf in sheep's clothing: the role of interleukin-6 in immunity, inflammation and cancer. Trends Mol. Med. 14, 109-119.
Naugler, W.E., Sakurai, T., Kim, S., Maeda, S., Kim, K., Elsharkawy, A.M., Karin, M., 2007. Gender disparity in liver cancer due to sex differences in MyD88-dependent IL-6 production. Science 317, 121-124.
Pikarsky, E., Ben-Neriah, Y., 2006. NF-kappaB inhibition: a double-edged sword in cancer? Eur. J. Cancer 42, 779-784.
Pikarsky, E., Porat, R.M., Stein, I., Abramovitch, R., Amit, S., Kasem, S., Gutkovich-Pyest, E., Urieli-Shoval, S., Galun, E., Ben-Neriah, Y., 2004. NF-kappaB functions as a tumour promoter in inflammation-associated cancer. Nature 431, 461-466.
Sakurai, T., He, G., Matsuzawa, A., Yu, G.Y., Maeda, S., Hardiman, G., Karin, M., 2008. Hepatocyte necrosis induced by oxidative stress and IL-1 alpha release mediate carcinogen-induced compensatory proliferation and liver tumorigenesis. Cancer. Cell. 14, 156-165.
Vainer, G.W., Pikarsky, E., Ben-Neriah, Y., 2008. Contradictory functions of NF-kappaB in liver physiology and cancer. Cancer Lett. 267, 182-188.
Vallabhapurapu, S., Karin, M., 2009. Regulation and function of NF-kappaB transcription factors in the immune system. Annu. Rev. Immunol. 27, 693-733.
Wang, E., Chen, F., Hu, X., Yuan, Y., 2014. Protective effects of apigenin against furan-induced toxicity in mice. Food Funct. 5, 1804-1812.
Wang, J., Huang, Q., Chen, M., 2003. The role of NF-kappaB in hepatocellular carcinoma cell. Chin. Med. J. (Engl) 116, 747-752.